TECR: innate immunity interactions
Curated in InnateDB. Organism: Homo sapiens.

- RNF2 (RING1B) physically associates with TECR (physical association). anti bait coimmunoprecipitation, epithelial cell, prostate gland, PMID 24457600